Type: protein
Organism: Homo sapiens

Curated causal relations that act on it:
- ATM (Serine-protein kinase ATM) up-regulates the activity of [this protein] by phosphorylation at Ser64 (PVAGSAVsQELREGD).
  Evidence (PMID 27715493; Homo sapiens, U2-OS cell; done): Here, we show that in response to various types of DNA damage, including IR and UV, [this protein]β is phosphorylated on serine residue 64 by ATM with a time-course that parallels its accumulation at DNA lesions. Interestingly, recruitment of phosphorylated [this protein]β (pWRAP53βS64) to sites of such DNA damage promotes its interaction with γH2AX at these locations.

Regulated entity: WRAP53
Identifier: Q9BUR4
Protein name: Telomerase Cajal body protein 1